MTHFD2L
Type: protein
Organism: Homo sapiens
Identifier: Q9H903
Protein name: Bifunctional methylenetetrahydrofolate dehydrogenase/cyclohydrolase 2, mitochondrial

Targets:
- MTHFD2L up-regulates the quantity of (6R)-5,10-methenyltetrahydrofolate (small molecule) by chemical modification. PMID 21163947
- MTHFD2L up-regulates the quantity of 10-formyltetrahydrofolate(2-) (small molecule) by chemical modification. PMID 21163947